Baicalein increases the tumor suppressor proteins p38 and p53 and triggers apoptosis in tumor cells by inhibiting PI3K/Akt and subsequent proteins
Baicalein as Promising Anticancer Agent: A Comprehensive Analysis on Molecular Mechanisms and Therapeutic Perspectives. A K M Helal Morshed, et al. Cancers (Basel). 2023 Apr;15(7). PMC10093079, F3

Baicalein increases the tumor suppressor proteins p38 and p53 and triggers apoptosis in tumor cells by inhibiting PI3K/Akt and subsequent proteins. Aditionally, this research highlights how Baicalein may impact cell cycle progression through the p53/Rb signaling pathway. Also, how MDM2-mediated degradation of p53 controls the senescence is depicted here. Here, TAp73 is a tumor suppressor and a structural homolog of p53. E2F is known as a transcriptional factor.

Possible Homo sapiens genes, matched automatically to the figure's text: CRK, MAPK14, MAPK1, AIMP2, GRAP2, AHSA1, POLDIP2, MAPK11, MAPK12, MAPK13, TP53, TP63, TP73, MDM2, IFI27, PSMD9, ZNRD2, DCTN6, TMED7, H3P23, CDKN1A, TCEAL1, NSG1, H3P16, CYCS, CDKL1, CDKL2, CDKL3, CDKL4, CDKL5, CDK3, CDK4, CDK5, CDK6, CDK7, CDK8, CDK9, CDK10, CDK11A, CDK11B, CDK12, CDK13, CDK14, CDK15, CDK16, CDK17, CDK18, CDK19, CDK20, CDK1, CDK2, E2F1, E2F2, E2F3, E2F4, E2F5, E2F6, E2F7, E2F8, AKT1, AKT2, AKT3, PIK3CA, PIK3CB, PIK3CD, PIK3CG, PIK3R3, PIK3R4, PIK3R5, PIK3R6, PIK3R1, PIK3R2, NFKB1
